Reaction: diphosphate + AMP = ATP + CoA
Not balanced or not checked.

The same reaction in each source database:
- ModelSEED: ATP + CoA = PPi + AMP

Names: Acyl-CoA Synthetase; JM_Cre_201; long-chain-fatty-acid--CoA ligase
EC numbers: 6.2.1.3 (long-chain-fatty-acid--CoA ligase)
Source identifiers: ModelSEED rxn33912
MetaNetX MNXR180423
